Possible Homo sapiens genes, matched automatically to the figure's text: CXCL8, IL9, RPSA, MAPK1, PSMD7, TP63, ARHGEF2, RABEPK, LANCL1, EBNA1BP2, BRMS1L, ARMH1, H3P28, EGFR, AKT1, AKT2, AKT3, EXOSC1, H3P6, PRRT2, PRKCA, PRKCB, PRKCD, PRKCE, PRKCG, PRKCH, PRKCI, PRKCQ, PRKCZ, PRKD3, MAPK3, MAPK11, MAPK12, MAPK13, MAPK14, MAPK8, MAPK9, MAPK10, OCLN, TJP1, TNFSF13, ANP32B

Caption: LGG® effector molecules protect the intestinal epithelium. LGG® pili ensure colonization and close contact with the epithelium. Secreted and cell wall associated p40 proteins activate EGFR and downstream signaling, promoting mucus secretion, cell survival, and maintaining cellular tight and adherens junctions. Additionally, p40 induces mucosal epigenetic imprinting, resulting in sustained TGF-β secretion by epithelial cells, driving regulatory T-cell differentiation. EPS from LGG® protect tight junctions and reduce oxidative stress via the Nrf2-Keap1-ARE signaling pathway, while LTA directs the migration of protective prostaglandin-expressing mesenchymal stem cells to areas near epithelial stem cells. Extracellular vesicles mirror these effects through their cargo of LGG®-derived molecules. Tryptophan metabolites within extracellular vesicles activate the aryl hydrocarbon receptor, preserve tight junctions, and promote IL-22 secretion in lymphocytes. This, in turn, stimulates the release of antimicrobial peptides from Paneth cells. See text for abbreviations
Paper: Molecular Mechanisms of Lacticaseibacillus rhamnosus, LGG® Probiotic Function. Thomas Leser, et al. Microorganisms. 2024 Apr;12(4). PMC11051730, F1
Pathway figure: LGG® effector molecules protect the intestinal epithelium
